Pathway figure: Pathways of the plant hormone signal transduction and the phenylpropanoid biosynthesis
Paper: Over-expression of transcription factor ARK1 gene leads to down-regulation of lignin synthesis related genes in hybrid poplar ‘717’. Qinxia Ye, et al. Sci Rep. 2020;10:8549. PMC7244773, F4

Caption: Pathways of the plant hormone signal transduction and the phenylpropanoid biosynthesis. (a) Pathways of plant hormone signal transduction; (b) Pathways of the phenylpropanoid biosynthesis. Red box, up-regulated genes; green box, down-regulated genes; blue box, both. (a,b) were KEGG pathway Maps.
